cypermethrin
Apis mellifera, Comparative Toxicogenomics Database, MeSH C017160

Cypermethrin results in increased expression of mRNA:
- NACHRALPHA1, NACHRALPHA2 (PMID 28402838)

Cypermethrin affects the expression of mRNA:
- VG (PMID 28402838)
